Vitamins Cofactor Biosynthesis in Lactococcus lactis
Subsystem of Flahaut2013 - Genome-scale metabolic model of L.lactis (MG1363) (BioModels MODEL1310300000), a genome-scale metabolic model of Lactococcus lactis. It holds 6 reactions and 6 genes.

- 2 Demethylmenaquinone 8 + S Adenosyl L methionine → S Adenosyl L homocysteine + H + Menaquinone_8 in the cytoplasm. S adenosylmethione2 demethylmenaquinone methyltransferase, encoded by llmg_0753.
- 2_Dehydropantoate + H + Nicotinamide adenine dinucleotide phosphate reduced → Nicotinamide adenine dinucleotide phosphate + R Pantoate in the cytoplasm. 2 dehydropantoate 2 reductase (EC 1.1.1.169), encoded by llmg_1277 or llmg_1131.
- 2_Dehydropantoate + H + Nicotinamide adenine dinucleotide phosphate reduced ⇌ Nicotinamide adenine dinucleotide phosphate + R Pantoate in the cytoplasm. 2 dehydropantoate 2 reductase, encoded by llmg_1131.
- Glyceraldehyde 3 phosphate + H + Pyruvate → CO2 + 1 deoxy D xylulose 5 phosphate in the cytoplasm. 1 deoxy D xylulose 5 phosphate synthase (EC 2.2.1.7), encoded by llmg_0749.
- ATP + H + Pantetheine 4 phosphate ⇌ Dephospho_CoA + Diphosphate in the cytoplasm. pantetheine phosphate adenylyltransferase, encoded by llmg_2443.
- H2O + Thiamin → 4 Amino 5 hydroxymethyl 2 methylpyrimidine + 4 Methyl 5 2 hydroxyethyl thiazole + H in the cytoplasm. thiaminase (EC 3.5.99.2), encoded by llmg_1961.

Genes: llmg_0753, llmg_1277, llmg_1131, llmg_0749, llmg_2443, llmg_1961